Caption: A) Schematic illustration of the artificial receptor embedded in the plasma membrane of a mammalian cell, receptor association with the cognate protein, and the ensuing internalization of the protein along the endosomal/lysosomal trafficking pathway; B) the structure of previously‐published artificial internalizing receptor design based on cholesterylamine anchor; C) the general structure of the artificial internalizing receptors engineered in this work whereby cholesterylcarbamate acts as the bilayer anchor, fluorescein acts as the exofacial recognition ligand for the cognate antibody, and the polyamine linker is selected to optimize the performance of the artificial receptors. Molecules and cellular (sub)compartments are not drawn to scale
Paper: Artificial Internalizing Receptors for Targeted Degradation of Extracellular Proteins. Ane B. Søgaard, et al. Adv Sci (Weinh). 2025 Oct;12(37). PMC12499381, F1
Pathway figure: Artificial Internalizing Receptors for Targeted Degradation of Extracellular Proteins
